WRN-LIG3
Signalling relations curated in SPIKE. Organism: Homo sapiens.
BLOOD, 15 AUGUST 2008 VOLUME 112, NUMBER 4 1413 an error-prone backup NHEJ pathway involving DNAligase III and WRN.

Complex with members: WRN, LIG3